# Carboxylases
Class: enzyme

Members:
Pyruvate carboxylase: PC (pyruvate carboxylase)
Acetyl-CoA carboxylase 1: ACACA (acetyl-CoA carboxylase alpha)
Acetyl-CoA carboxylase 2: ACACB (acetyl-CoA carboxylase beta)
Propionyl-CoA carboxylase, subunit Propionyl-CoA carboxylase α subunit|Propionyl-CoA carboxylase β subunit
Propionyl-CoA carboxylase α subunit: PCCA (propionyl-CoA carboxylase subunit alpha)
Propionyl-CoA carboxylase β subunit: PCCB (propionyl-CoA carboxylase subunit beta)
γ-Glutamyl carboxylase: GGCX (gamma-glutamyl carboxylase)